EC 2.4.1.21: starch synthase (glycosyl-transferring) (BRENDA) (part 1 of 4)
Synonyms: adenosine diphosphate glucose-starch glucosyltransferase, adenosine diphosphoglucose-starch glucosyltransferase, ADP-glucose starch synthase, ADP-glucose synthase, ADP-glucose transglucosylase, ADP-glucose-starch glucosyltransferase, ADP-glucose:1,4-alpha-D-glucan 4-alpha-D-glucosyltransferase, ADPG starch synthetase, ADPG-starch glucosyltransferase, AtSS2, AtSSII, AtSSIII, CkGBSS, dull1, GBSS, GBSSI, glgA, glucosyltransferase, adenosine diphosphoglucose-starch, glycogen synthase, granule-bound starch synthase, granule-bound starch synthase I, GSase, OsGBSSII, OsSSIII-1, OsSSIII-2, OsSSIV-1, OsSSIV-2, PvSSI, PvSSII-1, SS1, SS4, SSI, SSII, SSIIa, SSIIc, SSIII, SSIII-B, SSIII-C, SSIIIa, SSIIIb, SSIV, SSS, SSSI, SSV, starch synthase, starch synthase 1, starch synthase 4, starch synthase I, starch synthase II, starch synthase IIa, starch synthase III, starch synthase III-1, starch synthase III-2, starch synthase IV, starch synthase IV-1, starch synthase IV-2, starch synthetase, starch-synthase III, TaSSIVb
BRENDA pathways: glycogen biosynthesis; glycogen metabolism
KEGG pathways: Biosynthesis of secondary metabolites; Starch and sucrose metabolism
MetaCyc pathways: glycogen biosynthesis I (from ADP-D-Glucose); starch biosynthesis

Protein in Zea mays: studied in [Dang 1988, Pollock 1980, Dang 1989, Preusser 1988, Preusser 1981, Commuri 2001, Gao 2004, Zhang 2008b, Liu 2012, Huang 2016, Mishra 2017]; granule-bound isoenzymes I and II [MacDonald 1985]; corn, ssp. mexicana [Boyer 1984]; isoenzymes I and II in leaf and kernel [Hawker 1974b]; starch synthase I [Imparl-Radosevich 1998]; starch synthases IIa and IIb [Imparl-Radosevich 1999]; starch synthase II [Cao 2000]; dull1 (O64923) (starch synthase SSIII) [Hennen-Bierwagen 2008]; A9QXF0 (isoform SSIIc) [Yan 2009]; dull1 (F2YI17) (isoform SSIII) [Lin 2012]; B2MUU4 [Liu 2015]
Natural substrates and products in Zea mays: ADP-glucose + alpha-1,4-polyglucan -> ADP + alpha-1,4-polyglucan (involved in starch biosynthesis) [Pollock 1980]; ADP-alpha-D-glucose + [(1->4)-alpha-D-glucosyl]n -> ADP + [(1->4)-alpha-D-glucosyl]n+1 [Mishra 2017]
Substrates and products in Zea mays: ADP-glucose + alpha-1,4-polyglucan -> ADP + alpha-1,4-polyglucan (citrate independent enzyme requires a glucan primer e.g. rabbit liver glycogen) [Dang 1988, Pollock 1980, Boyer 1984]; ADP-glucose + alpha-1,4-polyglucan -> ADP + alpha-1,4-polyglucan (glucosyl acceptor: oyster glycogen) [Dang 1988, Boyer 1984]; ADP-glucose + alpha-1,4-polyglucan -> ADP + alpha-1,4-polyglucan (glucosyl acceptor: bovine liver glycogen) [Dang 1988]; ADP-glucose + alpha-1,4-polyglucan -> ADP + alpha-1,4-polyglucan (citrate stimulates starch synthesis in the absence of primer) [Dang 1988, Dang 1989]; ADP-glucose + alpha-1,4-polyglucan -> ADP + alpha-1,4-polyglucan (granule-bound isoenzyme I shows higher activity with glycogen as primer than with amylopectin) [MacDonald 1985]; ADP-glucose + alpha-1,4-polyglucan -> ADP + alpha-1,4-polyglucan (glucosyl acceptor: amylopectin) [MacDonald 1985, Boyer 1984]; ADP-glucose + alpha-1,4-polyglucan -> ADP + alpha-1,4-polyglucan [Preusser 1981]; ADP-glucose + alpha-1,4-polyglucan -> ADP + alpha-1,4-polyglucan (2 isoenzymes, 1 isoenzyme synthesizes a polyglucan in the absence of primer) [Hawker 1974b]; ADP-glucose + alpha-1,4-polyglucan -> ADP + alpha-1,4-polyglucan (glucosyl acceptor: starch) [Hawker 1974b]; ADP-glucose + amylopectin -> ADP + ? [Gao 2004]; ADP-glucose + glycogen -> ADP + ? [Gao 2004]; ADP-alpha-D-glucose + glycogen -> ADP + ? [Huang 2016]
Metals and ions in Zea mays: Cs+ (below 20 mM, slight activation, concentrations higher than 20 mM abolish activation by K+ and Rb+) [Preusser 1981]; K+ (50-100 mM, marked activation) [Preusser 1981]; Li+ (below 20 mM, slight activation, concentrations higher than 20 mM abolish activation by K+ and Rb+) [Preusser 1981]; Na+ (below 20 mM, slight activation, concentrations higher than 20 mM abolish activation by K+ and Rb+) [Preusser 1981]; NH4+ (below 20 mM, slight activation, concentrations higher than 20 mM abolish activation by K+ and Rb+) [Preusser 1981]; Rb+ (50-100 mM, marked activation) [Preusser 1981]
Activators (+) in Zea mays: ammonium sulfate (500 mM, 4fold activation of unprimed starch synthesis) [Pollock 1980]; citrate (500 mM, 20fold activation of unprimed starch synthesis) [Pollock 1980]; succinate (500 mM, 6fold activation of unprimed starch synthesis) [Pollock 1980]; Glucan (stimulates the isoform SSIIa and SSIII reaction rates) [Huang 2016]
Inhibitors (-) in Zea mays: Calcium calmodulin (granule-bound starch synthase, inhibition is prevented by chlorpromazine) [Preusser 1988]; Cs+ (above 20 mM) [Preusser 1981]; Li+ (above 20 mM) [Preusser 1981]; Na+ (above 20 mM) [Preusser 1981]; NH4+ (above 20 mM) [Preusser 1981]; pyridoxal-5'-phosphate (inactivates starch synthase IIa, ADP-glucose protects from inactivation) [Gao 2004]
KM in Zea mays: amylopectin: 0.16 mg/ml, rabbit liver glycogen: 1.16 mg/ml [Pollock 1980]; 0.033 mM for ADPglucose [Pollock 1980]; 0.002-1.5 mg/ml, value depends on isozyme and presence of citrate [MacDonald 1985]; 0.05 mM for ADPglucose (granule-bound isoenzyme II from waxy maize) [MacDonald 1985]; 0.09 mM for ADPglucose (granule-bound isoenzyme I from waxy maize) [MacDonald 1985]; 0.1-0.12 mM for ADPglucose (soluble isoenzymes) [MacDonald 1985]; 0.11 mM for ADPglucose (granule-bound isoenzyme II) [MacDonald 1985]; 0.14 mM for ADPglucose (granule-bound isoenzyme I) [MacDonald 1985]; recombinant starch synthase I, amylopectin: 0.24 mg/ml, glycogen: 0.041 mg/ml [Imparl-Radosevich 1998]; 0.18 mM for ADPglucose (starch synthase I, presence of 500 mM citrate) [Imparl-Radosevich 1998]; 0.24 mM for ADPglucose (starch synthase I, absence of citrate) [Imparl-Radosevich 1998]; recombinant starch synthase IIa, amylopectin: 0.16 mg/ml, glycogen: 0.14 mg/ml, recombinant starch synthase IIb, amylopectin: 0.32 mg/ml, glycogen: 0.34 mg/ml [Imparl-Radosevich 1999]; 0.11 mM for ADPglucose (recombinant starch synthase IIa) [Imparl-Radosevich 1999]; 0.12 mM for ADPglucose (recombinant starch synthase IIb) [Imparl-Radosevich 1999]; starch synthase I, amylopectin: 0.08 mg/ml in the presence of citrate, 0.13 mg/ml in the absence of citrate, glycogen: 0.043 mg/ml in the presence of citrate, 12.8 mg/ml in the absence of citrate [Cao 2000]; 0.053 mM for ADPglucose (starch synthase I, primer amylopectin) [Cao 2000]; 0.11 mM for ADPglucose (starch synthase I, primer amylopectin, 500 mM citrate) [Cao 2000]; 0.3 mM for ADPglucose (starch synthase II, primer amylopectin, 500 mM citrate) [Cao 2000]; Km-values for amylopectin: 0.2 mg/ml for wild-type enzyme, 0.53 mg/ml for mutant enzyme K193R, 0.13 mg/ml for mutant enzyme K193Q, 0.72 mg/ml for mutant enzyme K193E. Km-values for glycogen: 0.17 mg/ml for wild-type enzyme, 0.68 mg/ml for mutant enzyme K193R, 0.11 mg/ml for mutant enzyme K193Q, 0.53 mg/ml for mutant enzyme K193E [Gao 2004]; 0.1 mM for ADP-glucose (mutant enzyme K193Q, glycogen as primer) [Gao 2004]; 0.11 mM for ADP-glucose (wild-type enzyme, amylopectin as primer) [Gao 2004]; 0.13 mM for ADP-glucose (wild-type enzyme, glycogen as primer) [Gao 2004]; 0.14 mM for ADP-glucose (mutant enzyme K193Q, amylopectin as primer) [Gao 2004]; 0.15 mM for ADP-glucose (mutant enzyme K193R, amylopectin as primer) [Gao 2004]; 0.15 mM for ADP-glucose (mutant enzyme K193R, glycogen as primer) [Gao 2004]
KM in Zea mays: 0.17 mM for ADP-glucose (mutant enzyme K193E, glycogen as primer) [Gao 2004]; 0.22 mM for ADP-glucose (mutant enzyme K193E, amylopectin as primer) [Gao 2004]; 0.33 mM for ADP-alpha-D-glucose (free isoform SSIII, at pH 8.0 and 30°C) [Huang 2016]; 0.39 mM for ADP-alpha-D-glucose (free isoform SSI, at pH 8.0 and 30°C) [Huang 2016]; 0.84 mM for ADP-alpha-D-glucose (free isoform SSIIa, at pH 8.0 and 30°C) [Huang 2016]
Specific activity in Zea mays: 1.1 µmol/min/mg (unprimed reaction, synthase I) [Pollock 1980]; 2.3 µmol/min/mg (primed reaction, synthase I) [Pollock 1980]; 0.06 µmol/min/mg (unprimed reaction in the presence of 500 mM citrate, recombinant starch synthase I) [Imparl-Radosevich 1998]; 12.2 µmol/min/mg (primed reaction, recombinant starch synthase I) [Imparl-Radosevich 1998]; 6.16 µmol/min/mg (free isoform SSI, at pH 8.0 and 30°C) [Huang 2016]; 6.33 µmol/min/mg (free isoform SSIII, at pH 8.0 and 30°C) [Huang 2016]; 9.75 µmol/min/mg (free isoform SSIIa, at pH 8.0 and 30°C) [Huang 2016]
Function in Zea mays: metabolism (granule-bound proteins involved in amylopectin synthesis are partitioned into the starch granule as a result of their association within protein complexes, and starch synthase IIa plays a crucial role in trafficking starch synthase I and starch branching enzyme IIb into the granule matrix. A mutant starch synthase IIa that has lost catalytic activity and is unable to bind to starch additionally leads to greatly reduced activities of starch synthase I and starch branching enzyme IIb) [Liu 2012]; physiological function (double mutant endosperms which are affected in both isoform SSIII and ISA2, encoding a noncatalytic subunit of heteromeric isoamylase-type starch-debranching enzyme, are starch deficient and accumulate phytoglycogen. Despite lack of functional isa2, ISA1 homomeric enzyme complexes assemble in both double mutants and are enzymatically active in vitro. Thus, SSIII is required for normal starch crystallization and the prevention of phytoglycogen accumulation when the only isoamylase-type debranching activity present is ISA1 homomer, but not in the wild-type condition, when both ISA1 homomer and ISA1/ISA2 heteromer are present) [Lin 2012]
Expression in Zea mays: up-regulated (expression reaches maximum level at the middle developmental age of endosperm after pollination) [Yan 2009]; up-regulated (the highest expression level is in 15 DAP embryo and endosperm, followed by 15 days after pollination pericarp. The enzyme is expressed highly in the ear leaf at the grain filling stage of 15 days after pollination, and its level is significantly higher than in seedling leaves) [Liu 2015]
Localisation in Zea mays: soluble [Dang 1988, MacDonald 1985]; starch grain [MacDonald 1985, Dang 1989, Preusser 1988, Preusser 1981, Imparl-Radosevich 1998]; amyloplast [Liu 2012]; chloroplast [Liu 2015]
Source tissue in Zea mays: seed [Pollock 1980, MacDonald 1985, Boyer 1984, Preusser 1988, Preusser 1981, Hawker 1974b]; endosperm (starch synthase I and II) [Cao 2000]; endosperm [Yan 2009, Lin 2012]; leaf [Yan 2009]; root [Yan 2009]; grain (activity of starch synthase in the grains follows single-peak curves with the peaks on 24-31 days after pollination. The accumulation rates of starch and its components reach their peaks on 25-32 days after pollination. There is significant positive correlation between adenosine diphosphoglucose diphosphorylase, soluble starch synthase, and starch granule-bound synthase activities) [Zhang 2008b]; ear leaf [Liu 2015]; kernel [Liu 2015]; pericarp [Liu 2015]; seedling [Liu 2015]
Post-translational modification in Zea mays: proteolytic modification (sequence contains a putative transit peptide of 69 amino acids) [Yan 2009]
Variants in Zea mays: K193E (mutation does not alter the binding of ADP-glucose, Km-value for amylopectin is 3.6fold higher than the wild-type value, KM-value for glycogen is 3.2fold lower than the wild-type value) [Gao 2004]; K193Q (mutation does not alter the binding of ADP-glucose, Km-value for amylopectin is 1.5fold lower than the wild-type value, KM-value for glycogen is 15.5fold lower than the wild-type value) [Gao 2004]; K193R (mutation does not alter the binding of ADP-glucose, Km-value for amylopectin is 2.6fold higher than the wild-type value, KM-value for glycogen is 2.5fold lower than the wild-type value) [Gao 2004]
Subunits in Zea mays: More minimum granule-bound starch synthase I protein required for catalysis and starch affinity compromises 52000 Da [Commuri 2001]; More mutations that eliminate any one of starch synthases SSIII, SSIIa, and starch branching enzymes SBEIIa, and SBEIIb also prevent the others from assembling into a high molecular mass form of approximately 670 kDa. SSIII, SSIIa, SBEIIa, and SBEIIb most likely all exist together in the same complex. SSIIa, SBEIIb, and SBEIIa, but not SSIII, are also interdependent for assembly into a complex of approximately 300 kDa. SSIII, SSIIa, SBEIIa, and SBEIIb copurifiy through successive chromatography steps, and SBEIIa, SBEIIb, and SSIIa coimmunoprecipitate with SSIII in a phosphorylation-dependent manner. Pyruvate orthophosphate dikinase and sucrose synthase isoform SUS-SH1 require SSIII, SSIIa, SBEIIa, and SBEIIb for assembly into the 670 kDa complex [Hennen-Bierwagen 2008]; x * 87096, calculated [Yan 2009]; isoform IIb assembles to trimer with starch synthase I and starch synthase IIa. Starch synthase IIa is at the core of the complex, interacting with starch synthase I and starch branching enzyme IIb, which do not interact directly with each other [Liu 2012]; x * 180000, isoform SSIII, calculated from amino acid sequence [Huang 2016]; x * 70000, isoform SSI, calculated from amino acid sequence [Huang 2016]; x * 77000, isoform SSIIa, calculated from amino acid sequence [Huang 2016]; x * 73400, calculated from amino acid sequence [Liu 2015]
Molecular weight in Zea mays: 87096 Da (x * 87096, calculated) [Yan 2009]; 70000 Da (x * 70000, isoform SSI, calculated from amino acid sequence) [Huang 2016]; 77000 Da (x * 77000, isoform SSIIa, calculated from amino acid sequence) [Huang 2016]; 180000 Da (x * 180000, isoform SSIII, calculated from amino acid sequence) [Huang 2016]; 73400 Da (x * 73400, calculated from amino acid sequence) [Liu 2015]
pH optimum in Zea mays: 8-10.3 (starch synthase II, sharp decline in activity below pH 7.0) [Imparl-Radosevich 1998]; 7-10.3 (starch synthases IIa and Iib, sharp decline in activity below pH 7.0) [Imparl-Radosevich 1999]; 7 (starch synthase II, 75% of maximal activity at pH 6.5) [Cao 2000]; 8 (starch synthase I, 34% of maximal activity at pH 6.5) [Cao 2000]
Temperature optimum in Zea mays: 40-50 °C (recombinant starch synthase I in the presence of citrate) [Imparl-Radosevich 1998]; 40 °C (starch synthase IIb, in the presence of 500 mM citrate) [Imparl-Radosevich 1999]; 45 °C (starch synthase IIa, in the presence of 500 mM citrate) [Imparl-Radosevich 1999]; 37 °C (starch synthase II, 60% of maximal activity at 23°C) [Cao 2000]; 42 °C (starch synthase I, 15% of maximal activity at 23°C) [Cao 2000]
Thermal stability in Zea mays: 42 °C (starch synthase I, no loss of activity after 30 min, starch synthase II, loss of more than 50% activity after 30 min) [Cao 2000]; 37-50 °C (pre-incubation at up to 45°C has no effect on the activity of isoform SSI. Isoform SSIIa is stimulated by preincubation at 37-45°C, while isoform SSIII activity is reduced by ca. 50% after brief incubation at 45°C. Isoform SSIII is stable during preincubation at 37°C. At 50°C all enzymes completely lose activity within 40 min) [Huang 2016]
Storage in Zea mays: -70°C, 50 mM Tris/acetate buffer, pH 7.5, 2.5 mM DTT, 10 mM EDTA, 5% w/v sucrose [Pollock 1980]
Cloning in Zea mays: expression of full-length and truncated enzyme in Escherichia coli [Imparl-Radosevich 1998]; expression of full length and truncated starch synthase IIa and IIb in Escherichia coli [Imparl-Radosevich 1999]; expression of C-terminal domain in Escherichia coli [Yan 2009]; expression in Escherichia coli [Liu 2012]; expressed in Escherichia coli Rosetta2 (DE3) pLysS cells [Huang 2016]
Purification in Zea mays: ammonium sulfate, DEAE-cellulose [Dang 1988]; ammonium sulfate, DEAE-cellulose, aminobutyl-Sepharose, ADP-hexanolamine-Sepharose, aminopropyl-Sepharose [Pollock 1980]; 6 isozymes [MacDonald 1985]; 2 isozymes [Hawker 1974b]; recombinant starch synthase I, ammonium sulfate, amylose column, Mono Q [Imparl-Radosevich 1998]; starch synthases I and II, Q-Sepharose, Mono Q, amylose-agarose [Cao 2000]; wild-type and mutant enzymes expressed in Escherichia coli [Gao 2004]; Ni-NTA agarose column chromatography, and gel filtration [Huang 2016]
Application in Zea mays: agriculture (activity of starch synthase in the grains follows single-peak curves with the peaks on 24-31 days after pollination. The accumulation rates of starch and its components reach their peaks on 25-32 days after pollination. There is significant positive correlation between adenosine diphosphoglucose diphosphorylase, soluble starch synthase, and starch granule-bound synthase activities) [Zhang 2008b]
Names used in Zea mays: starch synthase IIa [Gao 2004]; SSIIc [Yan 2009]; dull1 [Lin 2012]; SSI (isoform) [Huang 2016]; SSIIa (isoform) [Huang 2016]; SSIII (isoform) [Huang 2016]; starch synthase [Huang 2016, Liu 2015]; SSV (isoform) [Liu 2015]; SSIII [Mishra 2017]; starch synthase III [Mishra 2017]
Organism in Zea mays: granule-bound starch synthase I [Commuri 2001]

Protein in Arabidopsis thaliana: studied in [Zhang 2005, Delvalle 2005, Palopoli 2006, Szydlowski 2009, Szydlowski 2011, Crumpton-Taylor 2013, Gamez-Arjona 2014, Brust 2014, Seung 2016, Malinova 2017, Mishra 2017]; SS3 (F4IAG2) (var. Columbia Col-0) [Valdez 2008, Busi 2008]; ecotype Columbia [Zhang 2008a]; starch synthase III [Wayllace 2010]; SS1 (Q9FNF2) [Skryhan 2015]; SS4 (Q0WVX5) [Nielsen 2018]; ecotype Col-0 [Raynaud 2016]; ecotypeColumbia Col-0 [Grisolia 2017]
Natural substrates and products in Arabidopsis thaliana: ADP-glucose + alpha-1,4-polyglucan -> ADP + alpha-1,4-polyglucan (two insertion mutations at the AtSS3 gene locus, termed Atss3-1 and Atss3-2, condition complete loss of SSIII activity and prevent normal gene expression at both the mRNA and protein levels. Total SS activity is increased in both Atss3 mutants and a specific SS activity appears to be upregulated. In addition to its expected direct role in starch assembly, SSIII also has a negative regulatory function in the biosynthesis of transient starch in Arabidopsis) [Zhang 2005]; ADP-glucose + (1,4-alpha-glucosyl)n -> ADP + (1,4-alpha-glucosyl)n+1 (function of SSI is mainly involved in the synthesis of small outer chains during amylopectin cluster synthesis) [Delvalle 2005]; ADP-glucose + (1,4-alpha-D-glucosyl)n -> ADP + (1,4-alpha-D-glucosyl)n+1 (SSIII is able to partially function in production of DP12 to DP25 chains. SSIII is not required for the normal population of these chains) [Zhang 2008a]; ADP-alpha-D-glucose + [(1->4)-alpha-D-glucosyl]n -> ADP + [(1->4)-alpha-D-glucosyl]n+1 [Crumpton-Taylor 2013, Gamez-Arjona 2014, Brust 2014, Nielsen 2018, Seung 2016, Malinova 2017, Mishra 2017]
Substrates and products in Arabidopsis thaliana: ADP-glucose + (1,4-alpha-D-glucosyl)n -> ADP + (1,4-alpha-D-glucosyl)n+1 (SSIII uses preferentially ADP-glucose, although UDP-glucose can also be used as a sugar donor substrate. the N-terminal starch-binding domains have a regulatory role, showing a starch binding capacity and modulating the catalytic properties of SSIII) [Valdez 2008]; UDP-glucose + (1,4-alpha-D-glucosyl)n -> UDP + (1,4-alpha-D-glucosyl)n+1 (SSIII uses preferentially ADP-glucose, although UDP-glucose can also be used as a sugar donor substrate) [Valdez 2008]; ADP-glucose + (1,4-alpha-D-glucosyl)n -> ADP + (1,4-alpha-D-glucosyl)n+1 (recombinant SSIII-CD uses with more efficiency rabbit muscle glycogen than amylopectin as primer and displays a high apparent affinity for ADP-Glc) [Busi 2008]; ADP-glucose + glycogen -> ADP + ? [Wayllace 2010]; ADP-alpha-D-glucose + glycogen -> ADP + ? (187% activity compared to maltotriose) [Skryhan 2015]; ADP-alpha-D-glucose + maltoheptaose -> ADP + maltooctaose (80% activity compared to maltotriose) [Skryhan 2015]; ADP-alpha-D-glucose + maltohexaose -> ADP + maltoheptaose (90% activity compared to maltotriose) [Skryhan 2015]; ADP-alpha-D-glucose + maltooctaose -> ADP + maltononaose (79% activity compared to maltotriose) [Skryhan 2015]; ADP-alpha-D-glucose + maltopentaose -> ADP + maltohexaose (116% activity compared to maltotriose) [Skryhan 2015]; ADP-alpha-D-glucose + maltose -> ADP + ? (20% activity compared to maltotriose) [Skryhan 2015]; ADP-alpha-D-glucose + maltose -> ADP + maltotriose (20% activity compared to maltotriose) [Skryhan 2015]; ADP-alpha-D-glucose + maltotetraose -> ADP + maltopentaose (103% activity compared to maltotriose) [Skryhan 2015]; ADP-alpha-D-glucose + maltotriose -> ADP + maltotetraose (100% activity) [Skryhan 2015]; less than 1% activity with D-glucose [Skryhan 2015]; ADP-alpha-D-glucose + maltodextrin -> ADP + ? [Brust 2014]; ADP-alpha-D-glucose + soluble starch -> ADP + ? [Brust 2014]; ADP-alpha-D-glucose + amylopectin -> ADP + ? [Raynaud 2016]; the starch binding domains of starch synthase III bind preferentially to cell wall polysaccharides like cellulose, xylan and pectin rather than to starch [Grisolia 2017]; ADP-alpha-D-glucose + maltohexaose -> ADP + maltoheptaose [Malinova 2017]
Activators (+) in Arabidopsis thaliana: reduced thioredoxin f1 [Skryhan 2015]; reduced thioredoxin m4 [Skryhan 2015]; thioredoxin [Skryhan 2015]
Inhibitors (-) in Arabidopsis thaliana: Cu2+ [Skryhan 2015]; oxidized thioredoxin f1 [Skryhan 2015]; oxidized thioredoxin m4 [Skryhan 2015]; acarbose [Nielsen 2018]
KM in Arabidopsis thaliana: 0.28 mM for ADP-glucose (catalytic domain) [Wayllace 2010]; 0.59 mM for ADP-glucose (catalytic domain co-expressed with starch-binding domain 3 and large part of starch-binding domain 2) [Wayllace 2010]; 0.62 mM for ADP-glucose (catalytic domain co-expressed with starch-binding domains 23) [Wayllace 2010]; 0.81 mM for ADP-glucose (catalytic domain co-expressed with starch-binding domain 2 and part of starch-binding domain 3) [Wayllace 2010]; 0.95 mM for ADP-glucose (catalytic domain co-expressed with starch-binding domains 123) [Wayllace 2010]; 1.68 mM for ADP-glucose (truncated protein lacking starch binding domain 1 and large part of starch binding domain 2) [Wayllace 2010]; 1.74 mM for ADP-glucose (truncated protein lacking starch-binding domains 12) [Wayllace 2010]; 1.77 mM for ADP-glucose (truncated protein lacking starch binding domain 1 and medium part of starch binding domain 2) [Wayllace 2010]; 2.39 mM for ADP-glucose (truncated protein lacking starch binding domain 1 and small part of starch binding domain 2) [Wayllace 2010]; 2.56 mM for ADP-glucose (truncated protein lacking starch-binding domain 1) [Wayllace 2010]; 4.08 mM for ADP-glucose (wild-type) [Wayllace 2010]
Function in Arabidopsis thaliana: physiological function (function of isoform SSIV in the priming process of starch granule formation. SSIV is necessary and sufficient to establish the correct number of starch granules observed in wild-type chloroplasts. The role of SSIV in granule seeding can be replaced, in part, by SSIII. The simultaneous elimination of both proteins prevents Arabidopsis thaliana from synthesizing starch. The soluble starch synthase activity in ssI ssII ssIV mutant plants is 32% of the activity determined in wild-type plants, whereas no soluble SS activity can be detected in ssI ssII ssIII mutant plants) [Szydlowski 2009]; physiological function (construction of double mutant isoforms ss1- ss2- or ss1- ss3- lines using confirmed null mutations. Double mutant plants develop similarly to the wild type, although they accumulate less leaf starch in both short-day and long-day diurnal cycles. Lines containing only SS2 and SS4, or SS3 and SS4, are able to produce substantial amounts of starch granules. In both double mutants the residual starch is structurally modified including higher ratios of amylose to amylopectin, altered glucan chain length distribution within amylopectin, abnormal granule morphology, and altered placement of alpha(1-6) branch linkages relative to the reducing end of each linear chain. Starch Ssynthase activity affects not only chain elongation but also the net result of branch placement accomplished by the balanced activities of starch branching enzymes and starch debranching enzymes. Isoform SS3 partially overlaps in function with isoform SS1 for the generation of short glucan chains within amylopectin) [Szydlowski 2011]; malfunction (Arabidopsis thaliana mutants lacking the SS4 isoform of starch synthase have strongly reduced numbers of starch granules per chloroplast) [Crumpton-Taylor 2013]; physiological function (isoform starch synthase 4 is essential for coordination of starch granule formation with chloroplast division during Arabidopsis leaf expansion) [Crumpton-Taylor 2013]; metabolism (isoform SS4 interacts with the proteins fibrillin 1a and 1b, which are mainly located in plastoglobules) [Gamez-Arjona 2014]; malfunction (a mutant lacking starch synthase 4 is impaired in its ability to initiate starch granules, its chloroplasts rarely contain more than one large granule, and the plants have a pale appearance and reduced growth. The chloroplastic alpha-amylase AMY3 abundance is reduced in mutants lacking starch synthase 3 and/or 4) [Seung 2016]
Function in Arabidopsis thaliana: metabolism (the enzyme plays a key role in granule initiation, allowing it to proceed in a way that avoids premature degradation of primers by starch hydrolases, such as the chloroplastic alpha-amylase AMY3) [Seung 2016]; malfunction (mutants lacking starch synthase 4 reveal a strongly reduced granule number per chloroplast) [Malinova 2017]; physiological function (starch synthase 4 is involved in the process of starch granule formation in leaves) [Malinova 2017]
Expression in Arabidopsis thaliana: up-regulated (the enzyme is in the reduced and active form during the day with active photosynthesis) [Skryhan 2015]
Localisation in Arabidopsis thaliana: chloroplast [Crumpton-Taylor 2013, Raynaud 2016, Seung 2016, Malinova 2017]; thylakoid membrane [Gamez-Arjona 2014]; plastoglobule [Raynaud 2016]; cell wall [Grisolia 2017]
Source tissue in Arabidopsis thaliana: leaf [Zhang 2005, Delvalle 2005, Zhang 2008a, Szydlowski 2011, Crumpton-Taylor 2013, Gamez-Arjona 2014, Skryhan 2015, Malinova 2017]

References:
[Dang 1988] Dang, P.L.; Boyer, C.D. Maize leaf and kernel starch synthases and starch branching enzymes (1988), Phytochemistry, 27, 1255-1259.
[Pollock 1980] Pollock, C.; Preiss, J. The citrate-stimulated starch synthase of starchy maize kernels: purification and properties (1980), Arch. Biochem. Biophys., 204, 578-588.
[MacDonald 1985] MacDonald, F.D.; Preiss, J. Partial purification and characterization of granule-bound starch synthase from normal and waxy maize (1985), Plant Physiol., 78, 849-852.
[Boyer 1984] Boyer, C.D.; Fisher, M.B. Comparison of souluble starch synthases and branching enzymes from developing maize and teosinte seeds (1984), Phytochemistry, 23, 733-737.
[Dang 1989] Dang, P.L.; Boyer, C.D. Comparison of soluble starch synthases and branching enzymes from leaves and kernels of normal and amylose-extender maize (1989), Biochem. Genet., 27, 521-532.
[Preusser 1988] Preusser, E.; Chudy, M.; Grundel, M.; Khalil, F.A. Influence of calcium and other bivalent cations on the activity of granule-bound starch synthetase (1988), Acta Physiol. Plant., 10, 133-142.
[Preusser 1981] Preusser, E.; Khalil, F.A.; Goering, H. Regulation of activity of the granule-bound starch synthetase by monovalent cations (1981), Biochem. Physiol. Pflanz., 176, 744-752.
[Hawker 1974b] Hawker, J.S.; Downton, W.J. Starch synthetases from Vitis vinifera and Zea mays (1974), Phytochemistry, 13, 893-900.
[Imparl-Radosevich 1998] Imparl-Radosevich, J.M.; Li, P.; Zhang, L.; McKean, A.L.; Keeling, P.L.; Guan, H. Purification and characterization of maize starch synthase I and its truncated forms (1998), Arch. Biochem. Biophys., 353, 64-72.
[Imparl-Radosevich 1999] Imparl-Radosevich, J.M.; Nichols, D.J.; Li, P.; McKean, A.L.; Keeling, P.L.; Guan, H. Analysis of purified maize starch synthases IIa and IIb: SS isoforms can be distinguished based on their kinetic properties (1999), Arch. Biochem. Biophys., 362, 131-138.
[Cao 2000] Cao, H.; James, M.G.; Myers, A.M. Purification and characterization of soluble starch synthases from maize endosperm (2000), Arch. Biochem. Biophys., 373, 135-146.
[Commuri 2001] Commuri, P.D.; Keeling, P.L. Chain-length specificities of maize starch synthase I enzyme: studies of glucan affinity and catalytic properties (2001), Plant J., 25, 475-486.
[Gao 2004] Gao, Z.; Keeling, P.; Shibles, R.; Guan, H. Involvement of lysine-193 of the conserved "K-T-G-G" motif in the catalysis of maize starch synthase IIa (2004), Arch. Biochem. Biophys., 427, 1-7.
[Zhang 2005] Zhang, X.; Myers, A.M.; James, M.G. Mutations affecting starch synthase III in Arabidopsis alter leaf starch structure and increase the rate of starch synthesis (2005), Plant Physiol., 138, 663-674.
[Delvalle 2005] Delvalle, D.; Dumez, S.; Wattebled, F.; Roldan, I.; Planchot, V.; Berbezy, P.; Colonna, P.; Vyas, D.; Chatterjee, M.; Ball, S.; Merida, A.; DHulst, C. Soluble starch synthase I: a major determinant for the synthesis of amylopectin in Arabidopsis thaliana leaves (2005), Plant J., 43, 398-412.
[Palopoli 2006] Palopoli, N.; Busi, M.V.; Fornasari, M.S.; Gomez-Casati, D.; Ugalde, R.; Parisi, G. Starch-synthase III family encodes a tandem of three starch-binding domains (2006), Proteins, 65, 27-31.
[Valdez 2008] Valdez, H.A.; Busi, M.V.; Wayllace, N.Z.; Parisi, G.; Ugalde, R.A.; Gomez-Casati, D.F. Role of the N-terminal starch-binding domains in the kinetic properties of starch synthase III from Arabidopsis thaliana (2008), Biochemistry, 47, 3026-3032.
[Zhang 2008a] Zhang, X.; Szydlowski, N.; Delvalle, D.; DHulst, C.; James, M.G.; Myers, A.M. Overlapping functions of the starch synthases SSII and SSIII in amylopectin biosynthesis in Arabidopsis (2008), BMC Plant Biol., 8, 96.
[Busi 2008] Busi, M.V.; Palopoli, N.; Valdez, H.A.; Fornasari, M.S.; Wayllace, N.Z.; Gomez-Casati, D.F.; Parisi, G.; Ugalde, R.A. Functional and structural characterization of the catalytic domain of the starch synthase III from Arabidopsis thaliana (2008), Proteins, 70, 31-40.
[Wayllace 2010] Wayllace, N.Z.; Valdez, H.A.; Ugalde, R.A.; Busi, M.V.; Gomez-Casati, D.F. The starch-binding capacity of the noncatalytic SBD2 region and the interaction between the N- and C-terminal domains are involved in the modulation of the activity of starch synthase III from Arabidopsis thaliana (2010), FEBS J., 277, 428-440.
[Szydlowski 2009] Szydlowski, N.; Ragel, P.; Raynaud, S.; Lucas, M.M.; Roldan, I.; Montero, M.; Munoz, F.J.; Ovecka, M.; Bahaji, A.; Planchot, V.; Pozueta-Romero, J.; DHulst, C.; Merida, A. Starch granule initiation in Arabidopsis requires the presence of either class IV or class III starch synthases (2009), Plant Cell, 21, 2443-2457.
[Hennen-Bierwagen 2008] Hennen-Bierwagen, T.A.; Liu, F.; Marsh, R.S.; Kim, S.; Gan, Q.; Tetlow, I.J.; Emes, M.J.; James, M.G.; Myers, A.M. Starch biosynthetic enzymes from developing maize endosperm associate in multisubunit complexes (2008), Plant Physiol., 146, 1892-1908.
[Yan 2009] Yan, H.; Jiang, H.; Pan, X.; Li, M.; Chen, Y.; Wu, G. The gene encoding starch synthase IIc exists in maize and wheat (2009), Plant Sci., 176, 51-57.
[Zhang 2008b] Zhang, J.; Hu, Y.; Huang, Y. Relationship between activities of key enzymes involved in starch synthesis and accumulation in maize inbred lines during grain filling (2008), Russ. J. Plant Physiol., 55, 249-255.
[Liu 2012] Liu, F.; Romanova, N.; Lee, E.A.; Ahmed, R.; Evans, M.; Gilbert, E.P.; Morell, M.K.; Emes, M.J.; Tetlow, I.J. Glucan affinity of starch synthase IIa determines binding of starch synthase I and starch branching enzyme IIb to starch granules (2012), Biochem. J., 448, 373-387.
[Szydlowski 2011] Szydlowski, N.; Ragel, P.; Hennen-Bierwagen, T.A.; Planchot, V.; Myers, A.M.; Merida, A.; dHulst, C.; Wattebled, F. Integrated functions among multiple starch synthases determine both amylopectin chain length and branch linkage location in Arabidopsis leaf starch (2011), J. Exp. Bot., 62, 4547-4559.
[Lin 2012] Lin, Q.; Huang, B.; Zhang, M.; Zhang, X.; Rivenbark, J.; Lappe, R.L.; James, M.G.; Myers, A.M.; Hennen-Bierwagen, T.A. Functional interactions between starch synthase III and isoamylase-type starch-debranching enzyme in maize endosperm (2012), Plant Physiol., 158, 679-692.
[Huang 2016] Huang, B.; Keeling, P.L.; Hennen-Bierwagen, T.A.; Myers, A.M. Comparative invitro analyses of recombinant maize starch synthases SSI, SSIIa, and SSIII reveal direct regulatory interactions and thermosensitivity (2016), Arch. Biochem. Biophys., 596, 63-72.
[Liu 2015] Liu, H.; Yu, G.; Wei, B.; Wang, Y.; Zhang, J.; Hu, Y.; Liu, Y.; Yu, G.; Zhang, H.; Huang, Y. Identification and phylogenetic analysis of a novel starch synthase in maize (2015), Front. Plant Sci., 6, 1013.
[Crumpton-Taylor 2013] Crumpton-Taylor, M.; Pike, M.; Lu, K.J.; Hylton, C.M.; Feil, R.; Eicke, S.; Lunn, J.E.; Zeeman, S.C.; Smith, A.M. Starch synthase 4 is essential for coordination of starch granule formation with chloroplast division during Arabidopsis leaf expansion (2013), New Phytol., 200, 1064-1075.
[Gamez-Arjona 2014] Gamez-Arjona, F.M.; Raynaud, S.; Ragel, P.; Merida, A. Starch synthase 4 is located in the thylakoid membrane and interacts with plastoglobule-associated proteins in Arabidopsis (2014), Plant J., 80, 305-316.
[Skryhan 2015] Skryhan, K.; Cuesta-Seijo, J.A.; Nielsen, M.M.; Marri, L.; Mellor, S.B.; Glaring, M.A.; Jensen, P.E.; Palcic, M.M.; Blennow, A. The role of cysteine residues in redox regulation and protein stability of Arabidopsis thaliana starch synthase 1 (2015), PLoS ONE, 10, e0136997.
[Brust 2014] Brust, H.; Lehmann, T.; DHulst, C.; Fettke, J. Analysis of the functional interaction of Arabidopsis starch synthase and branching enzyme isoforms reveals that the cooperative action of SSI and BEs results in glucans with polymodal chain length distribution similar to amylopectin (2014), PLoS ONE, 9, e102364.
[Nielsen 2018] Nielsen, M.M.; Ruzanski, C.; Krucewicz, K.; Striebeck, A.; Cenci, U.; Ball, S.G.; Palcic, M.M.; Cuesta-Seijo, J.A. Crystal structures of the catalytic domain of Arabidopsis thaliana starch synthase IV, of granule bound starch synthase from CLg1 and of granule bound starch synthase I of Cyanophora paradoxa illustrate substrate recognition in starch synthases (2018), Front. Plant Sci., 9, 1138 .
[Raynaud 2016] Raynaud, S.; Ragel, P.; Rojas, T.; Merida, A. The N-terminal part of Arabidopsis thaliana starch synthase 4 determines the localization and activity of the enzyme (2016), J. Biol. Chem., 291, 10759-10771 .
[Seung 2016] Seung, D.; Lu, K.J.; Stettler, M.; Streb, S.; Zeeman, S.C. Degradation of glucan primers in the absence of starch synthase 4 disrupts starch granule initiation in Arabidopsis (2016), J. Biol. Chem., 291, 20718-20728 .
[Grisolia 2017] Grisolia, M.J.; Peralta, D.A.; Valdez, H.A.; Barchiesi, J.; Gomez-Casati, D.F.; Busi, M.V. The targeting of starch binding domains from starch synthase III to the cell wall alters cell wall composition and properties (2017), Plant Mol. Biol., 93, 121-135 .
[Malinova 2017] Malinova, I.; Alseekh, S.; Feil, R.; Fernie, A.R.; Baumann, O.; Schoettler, M.A.; Lunn, J.E.; Fettke, J. Starch synthase 4 and plastidal phosphorylase differentially affect starch granule number and morphology (2017), Plant Physiol., 174, 73-85 .
[Mishra 2017] Mishra, B.P.; Kumar, R.; Mohan, A.; Gill, K.S. Conservation and divergence of starch synthase III genes of monocots and dicots (2017), PLoS ONE, 12, e0189303 .